# MICROCEPHALY, PROGRESSIVE, WITH SEIZURES AND CEREBRAL AND CEREBELLAR ATROPHY
Organism: Homo sapiens
Source: DisGeNet, disease

Members (2):
EPRS1, QARS1